Organism: Bifidobacterium adolescentis (strain ATCC 15703 / DSM 20083 / NCTC 11814 / E194a)

Sub-pathway: D-xylulose 5-phosphate from L-arabinose (bacterial route)
Step 1 of 3: L-arabinose isomerase, gene araA (BAD_1410), UniProt A1A3A8, EC 5.3.1.4
  beta-L-arabinopyranose = L-ribulose [RHEA:14821]
  Cofactors: Mn(2+)
  Evidence for the pathway: by sequence model

Pathway: L-arabinose degradation via L-ribulose (carbohydrate degradation) in Bifidobacterium adolescentis (strain ATCC 15703 / DSM 20083 / NCTC 11814 / E194a).
